acylfulvene
organism not stated, Comparative Toxicogenomics Database, MeSH C079422

Interactions in context:
- PTGR1 protein results in increased metabolism of acylfulvene (PMID 28076683)

Effects on cell and tissue processes:
- [PTGR1 protein results in increased metabolism of acylfulvene] which results in increased cell death (PMID 28076683)
- [PTGR1 protein results in increased metabolism of acylfulvene] which results in increased cellular response to DNA damage stimulus (PMID 28076683)
